Sodium Selenite (part 1 of 2)
Rattus norvegicus, Comparative Toxicogenomics Database, MeSH D018038

Sodium Selenite results in increased expression of mRNA:
- Aqp7, Fabp4 (PMID 31419397)
- Casp3, Egr1 (PMID 20067779)
- Pik3r1, Selenop (PMID 14714311)
- Gpx1 (PMID 12667700)
- Nos2 (PMID 19481068)
- Star (PMID 39549767)
- Txnrd1 (PMID 12449240)

Sodium Selenite results in increased expression of protein:
- Fos, Jun, Myc (PMID 16944776)
- Gpx1, Pparg, Selenop (PMID 24140496)
- Bcl2 (PMID 18209489)
- Cdkn1b (PMID 19276161)
- Ifng (PMID 24954678)
- Nos2 (PMID 19481068)

Sodium Selenite results in decreased expression of mRNA:
- Cat, mt-Co1 (PMID 20067779)
- Gfap, Pdgfra (PMID 18209489)
- Ccnd1 (PMID 19276161)
- Mir328 (PMID 28544404)
- Nfkb1 (PMID 20492335)

Sodium Selenite results in decreased activity of protein:
- Casp3, Casp8, Casp9, Parp1 (PMID 18209489)
- Cat (PMID 19481068)
- Gsr (PMID 26697995)

Sodium Selenite results in decreased expression of protein:
- Bax (PMID 18209489)
- Ccnd1 (PMID 19276161)
- Il10 (PMID 24954678)

Sodium Selenite results in increased activity of protein:
- Cat (PMID 24954678)
- Pparg (PMID 31419397)
- Txnrd1 (PMID 12449240)

Sodium Selenite results in increased phosphorylation of protein:
- Jun (PMID 19276161)
- Lipe (PMID 24140496)

Sodium Selenite affects the expression of:
- Mapk9, Txnrd1 (PMID 18209489)

Sodium Selenite deficiency results in increased expression of protein:
- Eif4a3 (PMID 19716792)

Sodium Selenite affects the activity of protein:
- Gpx1 (PMID 12449240)

Sodium Selenite affects the expression of mRNA:
- Gpx1 (PMID 12449240)

Sodium Selenite deficiency results in decreased expression of protein:
- Gpx1 (PMID 19716792)

Interactions in context:
- [zinc chloride co-treated with Sodium Selenite] inhibits the reaction [[lead chloride co-treated with Cadmium Chloride co-treated with Mercuric Chloride co-treated with sodium arsenite] results in increased activity of ACHE protein] (PMID 36646412)
- Sodium Selenite inhibits the reaction [bisphenol A results in decreased expression of ADAMTS5 protein] (PMID 28285737)
- Sodium Selenite inhibits the reaction [Streptozocin results in increased expression of AGER protein] (PMID 22476978)
- mitoquinone inhibits the reaction [Sodium Selenite inhibits the reaction [INS1 protein results in increased phosphorylation of AKT1 protein]] (PMID 24140496)
- Sodium Selenite inhibits the reaction [2-cresol results in increased expression of AKT1 mRNA] (PMID 21705299)
- Sodium Selenite inhibits the reaction [citreoviridin results in decreased phosphorylation of AKT1 protein] (PMID 31419397)
- Sodium Selenite inhibits the reaction [INS1 protein results in increased phosphorylation of AKT1 protein] (PMID 24140496)
- [Sodium Selenite co-treated with Plant Extracts] inhibits the reaction [sodium arsenite results in decreased expression of ALB protein] (PMID 26085057)
- Sodium Selenite inhibits the reaction [Cadmium Chloride results in decreased expression of ALB protein] (PMID 24954678)
- Sodium Selenite inhibits the reaction [citreoviridin results in decreased expression of AQP7 mRNA] (PMID 31419397)
- Sodium Selenite inhibits the reaction [2-cresol results in increased expression of BAX mRNA] (PMID 21705299)
- Sodium Selenite inhibits the reaction [citreoviridin results in increased expression of BAX protein] (PMID 31419397)
- Sodium Selenite inhibits the reaction [sodium arsenite results in increased expression of BAZ2A mRNA] (PMID 39354181)
- Sodium Selenite inhibits the reaction [sodium arsenite results in increased expression of BAZ2A protein] (PMID 39354181)
- Sodium Selenite inhibits the reaction [2-cresol results in increased expression of BCL2 mRNA] (PMID 21705299)
- Sodium Selenite inhibits the reaction [cholestane-3,5,6-triol results in increased expression of BCL2 mRNA] (PMID 16039982)
- Sodium Selenite inhibits the reaction [citreoviridin results in decreased expression of BCL2 protein] (PMID 31419397)
- Acetylcarnitine inhibits the reaction [Sodium Selenite results in increased expression of CASP3 mRNA] (PMID 20067779)
- Acetylcarnitine inhibits the reaction [Sodium Selenite results in decreased expression of CAT mRNA] (PMID 20067779)
- [Ascorbic Acid co-treated with beta Carotene co-treated with alpha-Tocopherol co-treated with Sodium Selenite] inhibits the reaction [Galactosamine results in increased activity of CAT protein] (PMID 31022331)
- Curcumin inhibits the reaction [Sodium Selenite results in decreased activity of CAT protein] (PMID 19481068)
- isorhamnetin 3-O-glucoside inhibits the reaction [Sodium Selenite results in decreased activity of CAT protein] (PMID 20566334)
- lupeol inhibits the reaction [Sodium Selenite results in decreased activity of CAT protein] (PMID 26697995)
- pimagedine inhibits the reaction [Sodium Selenite results in decreased activity of CAT protein] (PMID 19481068)
- [Sodium Selenite co-treated with alpha-Tocopherol] inhibits the reaction [bisphenol A results in decreased activity of CAT protein] (PMID 30057697)
- Sodium Selenite inhibits the reaction [Cadmium Chloride results in decreased activity of CAT protein] (PMID 24954678)
- Sodium Selenite inhibits the reaction [Cadmium Chloride results in decreased expression of CAT protein] (PMID 20643113)
- Sodium Selenite inhibits the reaction [[lead chloride co-treated with Cadmium Chloride co-treated with Mercuric Chloride co-treated with sodium arsenite] results in decreased activity of CAT protein] (PMID 36646412)
- Sodium Selenite inhibits the reaction [Mercuric Chloride results in decreased activity of CAT protein] (PMID 23369933)
- Sodium Selenite inhibits the reaction [sodium arsenite results in decreased expression of CAT mRNA] (PMID 23603382)
- Sodium Selenite inhibits the reaction [Streptozocin results in decreased activity of CAT protein] (PMID 22476978)
- [Sodium Selenite results in increased abundance of Selenium] inhibits the reaction [barium chloride results in decreased activity of CAT protein] (PMID 27941167)
- [Sodium Selenite results in increased abundance of Selenium] inhibits the reaction [bisphenol A results in decreased activity of CAT protein] (PMID 30526071)
- [[Sodium Selenite results in increased abundance of Selenium] which co-treated with Ascorbic Acid] inhibits the reaction [barium chloride results in decreased activity of CAT protein] (PMID 27941167)
- [Vitamin E co-treated with Sodium Selenite] inhibits the reaction [Mercuric Chloride results in decreased activity of CAT protein] (PMID 23369933)
- [zinc chloride co-treated with Sodium Selenite] inhibits the reaction [[lead chloride co-treated with Cadmium Chloride co-treated with Mercuric Chloride co-treated with sodium arsenite] results in decreased activity of CAT protein] (PMID 36646412)
- Sodium Selenite inhibits the reaction [citreoviridin results in increased secretion of [CKM protein binds to CKB protein]] (PMID 31419397)
- Acetylcarnitine inhibits the reaction [Sodium Selenite results in decreased expression of COX1 mRNA] (PMID 20067779)
- Sodium Selenite inhibits the reaction [bisphenol A results in increased secretion of CRP protein] (PMID 33847390)
- Sodium Selenite inhibits the reaction [sodium arsenite results in decreased expression of CYP11A1 mRNA] (PMID 39354181)
- Sodium Selenite inhibits the reaction [Hydrogen Peroxide inhibits the reaction [8-Bromo Cyclic Adenosine Monophosphate results in increased activity of DIO2 protein]] (PMID 18420745)
- Sodium Selenite inhibits the reaction [Hydrogen Peroxide inhibits the reaction [Colforsin results in increased activity of DIO2 protein]] (PMID 18420745)
- Acetylcysteine inhibits the reaction [[Hydrogen Peroxide co-treated with Sodium Selenite] promotes the reaction [8-Bromo Cyclic Adenosine Monophosphate results in increased activity of DIO3 protein]] (PMID 18420745)
- Sodium Selenite inhibits the reaction [Hydrogen Peroxide results in increased activity of DIO3 protein] (PMID 18420745)
- Acetylcarnitine inhibits the reaction [Sodium Selenite results in increased expression of EGR1 mRNA] (PMID 20067779)
- [Sodium Selenite results in increased abundance of Selenium] inhibits the reaction [bisphenol A results in increased expression of ESR1 mRNA] (PMID 30526071)
- Sodium Selenite inhibits the reaction [citreoviridin results in decreased expression of FABP4 mRNA] (PMID 31419397)
- Sodium Selenite inhibits the reaction [Cadmium Chloride results in increased expression of FOS mRNA] (PMID 11769627)
- Sodium Selenite inhibits the reaction [sodium arsenite results in decreased expression of FSHB protein] (PMID 12883085)
- Sodium Selenite inhibits the reaction [bisphenol A results in increased expression of FSTL1 protein] (PMID 28285737)
- Sodium Selenite inhibits the reaction [Alloxan results in increased activity of G6PC1 protein] (PMID 25779343)
- Sodium Selenite inhibits the reaction [bisphenol A results in increased expression of GOT1 protein] (PMID 33847390)
- [[gluconic acid results in increased abundance of Magnesium] co-treated with [Sodium Selenite results in increased abundance of Selenium]] inhibits the reaction [Dietary Fats results in increased expression of GPT protein] (PMID 30031400)
- Sodium Selenite inhibits the reaction [bisphenol A results in increased expression of GPT protein] (PMID 33847390)
- [Sodium Selenite co-treated with coenzyme Q10] inhibits the reaction [Cadmium Chloride results in decreased activity of GPX1 protein] (PMID 37967787)
- Sodium Selenite inhibits the reaction [bisphenol A results in decreased activity of GPX1 protein] (PMID 33847390)
- Sodium Selenite inhibits the reaction [cholestane-3,5,6-triol results in increased expression of GPX1 mRNA] (PMID 16039982)
- Sodium Selenite inhibits the reaction [Hydrogen Peroxide results in decreased expression of GPX1 protein] (PMID 28544404)
- Sodium Selenite inhibits the reaction [sodium arsenite results in increased expression of GPX1 mRNA] (PMID 23603382)
- Sodium Selenite inhibits the reaction [Sodium Fluoride results in decreased activity of GPX1 protein] (PMID 36736877)
- Sodium Selenite inhibits the reaction [bisphenol A results in decreased expression of GPX4 mRNA] (PMID 39549767)
- Sodium Selenite inhibits the reaction [Cadmium Chloride results in decreased expression of GPX4 mRNA] (PMID 20643113)
- Sodium Selenite inhibits the reaction [Matrines results in decreased expression of GPX4 protein] (PMID 38723914)
- Sodium Selenite inhibits the reaction [sodium aescinate results in decreased expression of GPX4 protein] (PMID 38364601)
- lupeol inhibits the reaction [Sodium Selenite results in decreased activity of GSR protein] (PMID 26697995)
- Sodium Selenite inhibits the reaction [Streptozocin results in decreased activity of GSR protein] (PMID 22476978)
- Sodium Selenite inhibits the reaction [sodium arsenite results in decreased expression of HDAC3 mRNA] (PMID 39354181)
- Sodium Selenite inhibits the reaction [sodium arsenite results in decreased expression of HDAC6 mRNA] (PMID 39354181)
- Sodium Selenite inhibits the reaction [sodium arsenite results in decreased expression of HDAC6 protein] (PMID 39354181)
- [[gluconic acid results in increased abundance of Magnesium] co-treated with [Sodium Selenite results in increased abundance of Selenium]] inhibits the reaction [Dietary Fats results in increased expression of HMGCR mRNA] (PMID 30031400)
- Sodium Selenite inhibits the reaction [[lead chloride co-treated with Cadmium Chloride co-treated with Mercuric Chloride co-treated with sodium arsenite] results in decreased expression of HMOX1 protein] (PMID 36646412)
- Sodium Selenite inhibits the reaction [sodium arsenite results in increased expression of HMOX1 protein] (PMID 23603382)
- Sodium Selenite inhibits the reaction [Sodium Fluoride results in increased expression of HMOX1 mRNA] (PMID 36736877)
- Sodium Selenite inhibits the reaction [Sodium Fluoride results in increased expression of HMOX1 protein] (PMID 36736877)
- [zinc chloride co-treated with Sodium Selenite] inhibits the reaction [[lead chloride co-treated with Cadmium Chloride co-treated with Mercuric Chloride co-treated with sodium arsenite] results in decreased expression of HMOX1 protein] (PMID 36646412)
- [Sodium Selenite results in increased abundance of Selenium] inhibits the reaction [[Cadmium Chloride results in increased abundance of Cadmium] which results in decreased expression of HSD11B2 mRNA] (PMID 35384129)
- [Sodium Selenite results in increased abundance of Selenium] inhibits the reaction [[Cadmium Chloride results in increased abundance of Cadmium] which results in decreased expression of HSD11B2 protein] (PMID 35384129)
- [Sodium Selenite results in increased abundance of Selenium] which results in increased expression of HSD11B2 protein (PMID 35384129)
- Sodium Selenite inhibits the reaction [sodium arsenite results in decreased expression of HSD17B1 mRNA] (PMID 39354181)
- Sodium Selenite inhibits the reaction [sodium arsenite results in decreased expression of HSD3B mRNA] (PMID 39354181)
- Sodium Selenite inhibits the reaction [Cadmium Chloride results in decreased expression of IFNG protein] (PMID 24954678)
- [alpha-Tocopherol co-treated with beta Carotene co-treated with Ascorbic Acid co-treated with Zinc co-treated with Sodium Selenite] results in decreased expression of IGFBP5 mRNA (PMID 23859036)
- Sodium Selenite inhibits the reaction [Cadmium Chloride results in increased expression of IL10 protein] (PMID 24954678)
- Sodium Selenite inhibits the reaction [bisphenol A results in increased expression of IL18 mRNA] (PMID 28285737)
- [Sodium Selenite co-treated with coenzyme Q10] inhibits the reaction [Cadmium Chloride results in increased expression of IL1B protein] (PMID 37967787)
- [Sodium Selenite co-treated with Plant Extracts] inhibits the reaction [sodium arsenite results in increased expression of IL6 protein] (PMID 26085057)
- Sodium Selenite inhibits the reaction [bisphenol A results in increased secretion of IL6 protein] (PMID 33847390)
- Sodium Selenite inhibits the reaction [Cadmium Chloride results in increased expression of IL6 protein] (PMID 24954678)
- Sodium Selenite inhibits the reaction [sodium arsenite results in increased expression of IL6 protein] (PMID 26085057)
- Sodium Selenite promotes the reaction [[lead chloride co-treated with Cadmium Chloride co-treated with Mercuric Chloride co-treated with sodium arsenite] results in increased expression of IL6 protein] (PMID 36646412)
- zinc chloride inhibits the reaction [Sodium Selenite promotes the reaction [[lead chloride co-treated with Cadmium Chloride co-treated with Mercuric Chloride co-treated with sodium arsenite] results in increased expression of IL6 protein]] (PMID 36646412)
- Sodium Selenite inhibits the reaction [Cadmium Chloride results in increased expression of JUN mRNA] (PMID 11769627)
- Sodium Selenite inhibits the reaction [sodium arsenite results in increased expression of KAT2A mRNA] (PMID 39354181)
- Sodium Selenite inhibits the reaction [sodium arsenite results in increased expression of KAT2A protein] (PMID 39354181)
- Sodium Selenite inhibits the reaction [Sodium Fluoride results in decreased expression of KEAP1 mRNA] (PMID 36736877)
- [[gluconic acid results in increased abundance of Magnesium] co-treated with [Sodium Selenite results in increased abundance of Selenium]] inhibits the reaction [Dietary Fats results in decreased expression of LCAT mRNA] (PMID 30031400)
- Sodium Selenite inhibits the reaction [sodium arsenite results in decreased expression of LHB protein] (PMID 12883085)
- Sodium Selenite inhibits the reaction [citreoviridin results in increased expression of MAP1LC3B protein modified form] (PMID 31419397)
- [Sodium Selenite co-treated with coenzyme Q10] inhibits the reaction [Cadmium Chloride results in increased phosphorylation of MAPK1 protein] (PMID 37967787)
- [Sodium Selenite co-treated with coenzyme Q10] inhibits the reaction [Cadmium Chloride results in increased phosphorylation of MAPK14 protein] (PMID 37967787)
- [Sodium Selenite co-treated with coenzyme Q10] inhibits the reaction [Cadmium Chloride results in increased phosphorylation of MAPK8 protein] (PMID 37967787)
- [alpha-Tocopherol co-treated with beta Carotene co-treated with Ascorbic Acid co-treated with Zinc co-treated with Sodium Selenite] results in decreased expression of MKI67 mRNA (PMID 23859036)
- Sodium Selenite inhibits the reaction [sodium arsenite results in increased secretion of MMP2 protein] (PMID 19933942)
- Sodium Selenite inhibits the reaction [sodium arsenite results in increased secretion of MMP9 protein] (PMID 19933942)
- [Ascorbic Acid co-treated with beta Carotene co-treated with alpha-Tocopherol co-treated with Sodium Selenite] inhibits the reaction [Galactosamine results in increased activity of MPO protein] (PMID 31022331)
- Sodium Selenite inhibits the reaction [Cadmium Chloride results in increased expression of MYC mRNA] (PMID 11769627)
- Sodium Selenite inhibits the reaction [cholestane-3,5,6-triol results in increased expression of MYC mRNA] (PMID 16039982)
- [Sodium Selenite co-treated with Plant Extracts] inhibits the reaction [sodium arsenite results in decreased expression of NFE2L2 mRNA] (PMID 26085057)
- [Sodium Selenite co-treated with zinc chloride] inhibits the reaction [[lead chloride co-treated with Cadmium Chloride co-treated with Mercuric Chloride co-treated with sodium arsenite] results in increased expression of NFE2L2 protein] (PMID 36646412)
- Sodium Selenite inhibits the reaction [sodium arsenite results in decreased expression of NFE2L2 mRNA] (PMID 26085057)
- Sodium Selenite inhibits the reaction [Sodium Fluoride results in increased expression of and results in increased localization of NFE2L2 protein] (PMID 36736877)
- Sodium Selenite inhibits the reaction [Sodium Fluoride results in increased expression of NFE2L2 mRNA] (PMID 36736877)
- Sodium Selenite inhibits the reaction [Sodium Fluoride results in increased expression of NFE2L2 protein] (PMID 36736877)
- [Diethylnitrosamine co-treated with Sodium Selenite] results in increased expression of NFKB1 mRNA (PMID 20492335)
- Curcumin inhibits the reaction [Sodium Selenite results in increased expression of NOS2 mRNA] (PMID 19481068)
- Curcumin inhibits the reaction [Sodium Selenite results in increased expression of NOS2 protein] (PMID 19481068)
- pimagedine inhibits the reaction [Sodium Selenite results in increased expression of NOS2 mRNA] (PMID 19481068)
- pimagedine inhibits the reaction [Sodium Selenite results in increased expression of NOS2 protein] (PMID 19481068)
- Sodium Selenite inhibits the reaction [Sodium Fluoride results in increased expression of NQO1 mRNA] (PMID 36736877)
- Sodium Selenite inhibits the reaction [Sodium Fluoride results in increased expression of NQO1 protein] (PMID 36736877)
- [[gluconic acid results in increased abundance of Magnesium] co-treated with [Sodium Selenite results in increased abundance of Selenium]] affects the reaction [Dietary Fats results in increased expression of NR1H3 mRNA] (PMID 30031400)
- [alpha-Tocopherol co-treated with beta Carotene co-treated with Ascorbic Acid co-treated with Zinc co-treated with Sodium Selenite] results in decreased expression of PDGFRB mRNA (PMID 23859036)
- [alpha-Tocopherol co-treated with beta Carotene co-treated with Ascorbic Acid co-treated with Zinc co-treated with Sodium Selenite] results in decreased expression of PDGFRB protein (PMID 23859036)
- Sodium Selenite inhibits the reaction [2-cresol results in increased expression of PPARG mRNA] (PMID 21705299)
- Sodium Selenite inhibits the reaction [citreoviridin results in decreased activity of PPARG protein] (PMID 31419397)
- Sodium Selenite inhibits the reaction [2-cresol results in increased expression of PRKCA mRNA] (PMID 21705299)
- [Sodium Selenite co-treated with coenzyme Q10] inhibits the reaction [Cadmium Chloride results in increased expression of PTGS2 protein] (PMID 37967787)
- Sodium Selenite inhibits the reaction [2-cresol results in increased expression of PTGS2 mRNA] (PMID 21705299)
- [Sodium Selenite results in increased abundance of Selenium] inhibits the reaction [bisphenol A results in increased expression of PTGS2 mRNA] (PMID 30526071)
- [Sodium Selenite co-treated with coenzyme Q10] inhibits the reaction [Cadmium Chloride results in increased expression of RELA protein] (PMID 37967787)
- [Sodium Selenite co-treated with coenzyme Q10] inhibits the reaction [Cadmium Chloride results in decreased expression of SCARB1 protein] (PMID 37967787)
- [Sodium Selenite co-treated with Cadmium Chloride] results in increased expression of SELENOP mRNA (PMID 20643113)
- [Sodium Selenite co-treated with coenzyme Q10] inhibits the reaction [Cadmium Chloride results in decreased activity of SOD1 protein] (PMID 37967787)
- Sodium Selenite inhibits the reaction [sodium arsenite results in decreased expression of SOD1 mRNA] (PMID 23603382)
- [alpha-Tocopherol co-treated with beta Carotene co-treated with Ascorbic Acid co-treated with Zinc co-treated with Sodium Selenite] results in decreased expression of SOD2 mRNA (PMID 23859036)
- [Sodium Selenite results in increased abundance of Selenium] inhibits the reaction [[Cadmium Chloride results in increased abundance of Cadmium] which results in decreased expression of SP1 mRNA] (PMID 35384129)
- [Sodium Selenite results in increased abundance of Selenium] inhibits the reaction [[Cadmium Chloride results in increased abundance of Cadmium] which results in decreased expression of SP1 protein] (PMID 35384129)
- [Sodium Selenite results in increased abundance of Selenium] which results in increased expression of SP1 protein (PMID 35384129)
- Sodium Selenite inhibits the reaction [citreoviridin results in decreased expression of SQSTM1 protein] (PMID 31419397)
- [[gluconic acid results in increased abundance of Magnesium] co-treated with [Sodium Selenite results in increased abundance of Selenium]] inhibits the reaction [Dietary Fats results in increased expression of SREBF1 mRNA] (PMID 30031400)
- [Sodium Selenite co-treated with coenzyme Q10] inhibits the reaction [Cadmium Chloride results in decreased expression of STAR protein] (PMID 37967787)
- Sodium Selenite inhibits the reaction [bisphenol A results in decreased expression of STAR mRNA] (PMID 39549767)
- Sodium Selenite inhibits the reaction [sodium arsenite results in decreased expression of STAR mRNA] (PMID 39354181)
- Sodium Selenite inhibits the reaction [Sodium Fluoride results in increased expression of STK3 protein] (PMID 36736877)
- [Sodium Fluoride co-treated with Sodium Selenite] affects the expression of STK4 protein (PMID 36736877)
- Sodium Selenite affects the reaction [[lead chloride co-treated with Cadmium Chloride co-treated with Mercuric Chloride co-treated with sodium arsenite] results in increased expression of TNF protein] (PMID 36646412)
- [Sodium Selenite co-treated with coenzyme Q10] inhibits the reaction [Cadmium Chloride results in increased expression of TNF protein] (PMID 37967787)
- [Sodium Selenite co-treated with zinc chloride] affects the reaction [[lead chloride co-treated with Cadmium Chloride co-treated with Mercuric Chloride co-treated with sodium arsenite] results in increased expression of TNF protein] (PMID 36646412)
- Sodium Selenite inhibits the reaction [Cadmium Chloride results in increased expression of TNF protein] (PMID 24954678)
- Sodium Selenite inhibits the reaction [citreoviridin results in increased secretion of TNNT2 protein] (PMID 31419397)
- [Sodium Selenite co-treated with NADP] inhibits the reaction [Mercuric Chloride results in decreased activity of TXNRD1 protein] (PMID 20810785)
- Sodium Selenite inhibits the reaction [cholestane-3,5,6-triol results in increased expression of TXNRD1 mRNA] (PMID 16039982)
- Sodium Selenite inhibits the reaction [Hydrogen Peroxide results in decreased expression of TXNRD1 protein] (PMID 28544404)
- Sodium Selenite inhibits the reaction [sodium arsenite results in decreased expression of TXNRD1 mRNA] (PMID 23603382)
- Sodium Selenite inhibits the reaction [[TXNRD1 protein co-treated with NADP] results in increased abundance of Superoxides] (PMID 20457604)
- Sodium Selenite promotes the reaction [VDAC1 protein binds to VDAC1 protein] (PMID 20937774)

Effects on cell and tissue processes:
- [Sodium Selenite results in increased abundance of Selenium] inhibits the reaction [barium chloride results in decreased acetylcholinesterase activity], in Heart (PMID 27941167)
- [[Sodium Selenite results in increased abundance of Selenium] which co-treated with Ascorbic Acid] inhibits the reaction [barium chloride results in decreased acetylcholinesterase activity], in Heart (PMID 27941167)
- [Sodium Selenite co-treated with Plant Extracts] inhibits the reaction [sodium arsenite results in decreased cell redox homeostasis], in Liver (PMID 26085057)
- [Sodium Selenite co-treated with Plant Extracts] inhibits the reaction [[sodium arsenite results in decreased cell redox homeostasis] which results in decreased abundance of Antioxidants], in Liver (PMID 26085057)
- Sodium Selenite inhibits the reaction [sodium arsenite results in decreased cell redox homeostasis], in Liver (PMID 26085057)
- Sodium Selenite inhibits the reaction [[sodium arsenite results in decreased cell redox homeostasis] which results in decreased abundance of Antioxidants], in Liver (PMID 26085057)
- Sodium Selenite inhibits the reaction [Streptozocin results in increased cellular lipid catabolic process], in Liver (PMID 22476978)
- Sodium Selenite inhibits the reaction [[Matrines affects cellular response to oxidative stress] which results in increased abundance of Malondialdehyde], in Heart, Cells, Cultured (PMID 38723914)
- [[gluconic acid results in increased abundance of Magnesium] co-treated with [Sodium Selenite results in increased abundance of Selenium]] inhibits the reaction [Dietary Fats results in increased cholesterol biosynthetic process], in Serum (PMID 30031400)
- [[gluconic acid results in increased abundance of Magnesium] co-treated with [Sodium Selenite results in increased abundance of Selenium]] inhibits the reaction [Dietary Fats results in increased cholesterol biosynthetic process], in Liver (PMID 30031400)
- [Sodium Selenite co-treated with alpha-Tocopherol] inhibits the reaction [bisphenol A results in decreased cholesterol homeostasis], in Blood (PMID 30057697)
- [Sodium Selenite co-treated with alpha-Tocopherol] inhibits the reaction [[bisphenol A results in decreased cholesterol homeostasis] which results in increased abundance of Cholesterol], in Blood (PMID 30057697)
- [Sodium Selenite results in increased abundance of Selenium] inhibits the reaction [[barium chloride affects cholesterol homeostasis] which results in increased abundance of Cholesterol], in Plasma (PMID 27941167)
- [[Sodium Selenite results in increased abundance of Selenium] which co-treated with Ascorbic Acid] inhibits the reaction [[barium chloride affects cholesterol homeostasis] which results in increased abundance of Cholesterol], in Plasma (PMID 27941167)
